MNXR113035: (2E,6E)-farnesyl-diphosphate diphosphate-lyase [(Z)-gamma-bisabolene-forming]

Reaction: diphosphate + (Z)-gamma-bisabolene = (2E,6E)-farnesyl diphosphate
Mass and charge balanced.
Compounds:
- diphosphate (MNXM11; chebi:33019), HO7P2, charge -3, SMILES [H]OP(=O)([O-])OP(=O)([O-])[O-]
- (Z)-gamma-bisabolene (MNXM737247; chebi:49238), C15H24, charge 0, SMILES CC(C)=CCC/C(C)=C1\CC=C(C)CC1
- (2E,6E)-farnesyl diphosphate (MNXM1363833; chebi:175763), C15H25O7P2, charge -3, SMILES CC(C)=CCC/C(C)=C/CC/C(C)=C/COP(=O)([O-])OP(=O)([O-])[O-]
EC numbers: 4.2.3.40 ((Z)-gamma-bisabolene synthase)

The same reaction in each source database:
- KEGG R09620 ((2E,6E)-farnesyl-diphosphate diphosphate-lyase [(Z)-gamma-bisabolene-forming]): trans,trans-Farnesyl diphosphate <=> gamma-Bisabolene + Diphosphate
- MetaCyc RXN-10005: (2E,6E)-farnesyl diphosphate => (Z) gamma-bisabolene + diphosphate
- Rhea 26081: (2E,6E)-farnesyl diphosphate = (Z)-gamma-bisabolene + diphosphate
- ModelSEED rxn16462 ((2E,6E)-farnesyl-diphosphate diphosphate-lyase [(Z)-gamma-bisabolene-forming]; (Z)-gamma-bisabolene synthase; R09620): Farnesyldiphosphate = PPi + H+ + gamma-Bisabolene
